Pathway figure: Wnt5a/NO/HRI signaling pathway promotes GluN2B translation and postsynaptic development
Paper: Wnt5a promotes hippocampal postsynaptic development and GluN2B-induced expression via the eIF2α HRI kinase. Eva Ramos-Fernández, et al. Sci Rep. 2021;11:7395. PMC8016897, Figure 8
Automatic matches of the figure's words to Homo sapiens gene names (unchecked): WNT5A, PSD, DLG4, FZD5, FZD7, FZD9, FZD2, FZD3, FZD1, FZD4, FZD6, FZD8, FZD10, GRIN2B, EIF2AK1, EIF2B1, EIF2B4, EIF2B3, EIF2B5, EIF2B2, GRIN1, GRIN2A, GRIN2D, GRIN2C, GRIN3A, GRIN3B

Caption: Wnt5a/NO/HRI signaling pathway promotes GluN2B translation and postsynaptic development. Wnt5a by binding to Fzd (Frizzled) receptor increases intracellular calcium and stimulates the production of NO, activating the HRI kinase. When HRI is active, it produces the translation of postsynaptic proteins like GluN2B subunits. This protein synthesis favors the maturation and formation of new dendritic spines. Felipe Serrano (Illustrative-science) designed the model of the signaling pathway.
